A biochemical reaction

## Equation
UTP + Formate <=> dUTP + CO2 + H2O

## Compounds
- H2O (C00001, H2O)
- CO2 (C00011, CO2)
- Formate (C00058, CH2O2)
- UTP (C00075, C9H15N2O15P3)
- dUTP (C00460, C9H15N2O14P3)

## Substrate-product pairs
- UTP / dUTP (RC00613)

## Pathways
- Pyrimidine metabolism (map00240)
- Metabolic pathways (map01100)
- Nucleotide metabolism (map01232)

The reaction described above: UTP:formate 2'-oxidoreductase
KEGG reaction R11635

## Enzymes
- ribonucleoside-triphosphate reductase (formate) (EC 1.1.98.6)

## Orthologs
- ribonucleoside-triphosphate reductase (formate) (nrdD, K21636): E. coli nrdD

## Cross-references
- RHEA: 51631
